Category: SLC42 family of Rhesus glycoprotein ammonium transporters
Organism: Homo sapiens
Source: scConnect, family

Members (3):
1. RHAG, RHBG, RHCG